MNXR166618: carnitine--CoA ligase

Reaction: diphosphate (MNXM11) + AMP (MNXM728294) + crotonobetainyl-CoA (MNXM732837) = ATP (MNXM3) + CoA (MNXM727276) + crotonobetaine (MNXM730039)
Mass and charge balanced.
Compounds:
- diphosphate (MNXM11; chebi:33019), HO7P2, charge -3, SMILES [H]OP(=O)([O-])OP(=O)([O-])[O-]
- AMP (MNXM728294; chebi:456215), C10H12N5O7P, charge -2, SMILES NC1=NC=NC2=C1N=CN2[C@@H]1O[C@H](COP(=O)([O-])[O-])[C@@H](O)[C@H]1O
- crotonobetainyl-CoA (MNXM732837; chebi:60933), C28H44N8O17P3S, charge -3, SMILES CC(C)(COP(=O)([O-])OP(=O)([O-])OC[C@H]1O[C@@H](N2C=NC3=C2N=CN=C3N)[C@H](O)[C@@H]1OP(=O)([O-])[O-])[C@@H](O)C(=O)NCCC(=O)NCCSC(=O)/C=C/C[N+](C)(C)C
- ATP (MNXM3; chebi:30616), C10H12N5O13P3, charge -4, SMILES NC1=NC=NC2=C1N=CN2[C@@H]1O[C@H](COP(=O)([O-])OP(=O)([O-])OP(=O)([O-])[O-])[C@@H](O)[C@H]1O
- CoA (MNXM727276; chebi:57287), C21H32N7O16P3S, charge -4, SMILES CC(C)(COP(=O)([O-])OP(=O)([O-])OC[C@H]1O[C@@H](N2C=NC3=C2N=CN=C3N)[C@H](O)[C@@H]1OP(=O)([O-])[O-])[C@@H](O)C(=O)NCCC(=O)NCCS
- crotonobetaine (MNXM730039; chebi:17237), C7H13NO2, charge 0, SMILES C[N+](C)(C)C/C=C/C(=O)[O-]
EC numbers: 6.2.1.48 (carnitine--CoA ligase)

The same reaction in each source database:
- Rhea 30079: crotonobetaine + ATP + CoA = crotonobetainyl-CoA + AMP + diphosphate
